Pathway figure: Concept map of Whi5 function
Paper: A comparative study of Whi5 and retinoblastoma proteins: from sequence and structure analysis to intracellular networks. Md Mehedi Hasan, et al. Front Physiol. 2013;4:315. PMC3897220, Figure 9
Possible Homo sapiens genes, matched automatically to the figure's text: MIP, TAL1, AN, POLI, PRY

Caption: Concept map of Whi5 function. The model has been designed in order to include all first-, second- and third-level Whi5Sc interactors. The map is divided in four major modules: Whi5 synthesis and subcellular localization, Whi5 post-translational processing, Gene silencing, and Gene expression of SBF-dependent genes. Maps detailing hypothetical relation with Atg1 (belonging to the autophagy pathway), Tpk1 (cAMP/PKA nutrient signaling pathway), and Yck1 (cell polarity/morphogenesis) are in supplementary Figures –, respectively. The list of SBF-target genes derives from Ferrezuelo et al. ().
